Activation of central Angiotensin-(1-7)/Mas receptor alleviates synaptic damage in diabetes-associated cognitive impairment via modulating AKT/FOXO1/PACAP axis
Activation of central Angiotensin-(1-7)/Mas receptor alleviates synaptic damage in diabetes-associated cognitive impairment via modulating AKT/FOXO1/PACAP axis. Sai Tian, et al. Int J Biol Sci. 2025;21(6). PMC12035909, F8

Research hypothesis diagram: The downregulation of ANG-(1-7)/Mas is implicated in synaptic damage, and inhibits synaptic function-related target gene PACAP expression through the AKT/FOXO1 signaling pathway in diabetes-associated cognitive impairment

Text mining of the figure suggests these Homo sapiens genes: MAS1, PIK3CA, PIK3CB, PIK3CD, PIK3CG, PIK3R3, PIK3R4, PIK3R5, PIK3R6, PIK3R1, PIK3R2, AKT1, AKT2, AKT3, ADCYAP1, MZB1, DLG4, PSD, PISD, FBXL15
